# ITP:D-fructose 6-phosphotransferase
KEGG reaction R00876

[Equation]
ITP + D-Fructose <=> IDP + D-Fructose 6-phosphate

[Compounds]
  ITP (C00081, C10H15N4O14P3)
  D-Fructose 6-phosphate (C00085, C6H13O9P)
  D-Fructose (C00095, C6H12O6)
  IDP (C00104, C10H14N4O11P2)

[Substrate-product pairs]
  ITP / IDP (RC00002)
  D-Fructose 6-phosphate / D-Fructose (RC00017)

[Enzymes]
  hexokinase (EC 2.7.1.1)
